UHRF1 (ubiquitin-like with PHD and ring finger domains 1)
Signalling relations curated in SPIKE. Organism: Homo sapiens.

- Upstream: E2F1-3 activates (+) UHRF1 by transcription regulation [Unoki 2004, PMID 15361834]
- Downstream: UHRF1 activates (+) the regulation of CpG sites by DNMT1 by physical interaction, acting on DNMT1 [Cedar 2009, PMID 19308066]
- Downstream: UHRF1 activates (+) the regulation of CpG islands by DNMT1 by physical interaction, acting on DNMT1 [Cedar 2009, PMID 19308066]
- Downstream: UHRF1 activates (+) TOP2A by transcription regulation [Hopfner 2002, PMID 12530060] [Hopfner 2000, PMID 10646863]
- Interacts with: DNMT1 [PMID 17934516, 20210320]; Nucleosome (Y2H) [PMID 14993289]; H3 (IP) [PMID 14993289]; metCpGs (CHIP) [PMID 17673620]